MNXR100190: Alpha-N-acetylglucosaminidase, lysosomal

Reaction: N-acetyl-D-glucosamine + Heparan sulfate, degradation product 9 = Heparan sulfate, degradation product 8 + H2O
Not balanced or not checked.

The same reaction in each source database:
- BiGG GLCNACASE2ly (Alpha-N-acetylglucosaminidase, lysosomal): N-Acetyl-D-glucosamine + Heparan sulfate, degradation product 9 = H2O H2O + Heparan sulfate, degradation product 8
